Binding modes of methyllysine readers

Organism: Plasmodium falciparum 3D7
Source: Malaria Parasite Metabolic Pathways (MPMP)

Category: Genetic Information Processing > Histones and their modifications

Roles in the map and the genes that fill them:
- BHC80: PF3D7_1141800 (EELM2 domain-containing protein, putative)
- BPTF: PF3D7_1104200 (chromatin remodeling protein)
- CHD1 (EC 3.6.4.12): PF3D7_1023900 (SNF2 helicase, putative chromodomain-helicase-DNA-binding protein 1 homolog, putative)
- DNMT3A (EC 2.1.1.37): PF3D7_0727300 (DNA (cytosine-5)-methyltransferase)
- histone H3: PF3D7_0610400
- histone H4: PF3D7_1105000
- JMJD2A (EC 1.14.11.27): PF3D7_0809900 (jmjc domain-containing protein 1, putative)
- MLL1 (EC 2.1.1.43): PF3D7_0629700 (SET domain protein, putative)
- NuA3: PF3D7_1008100 (phd finger protein phd1)
- TAF1: PF3D7_1461000 (conserved Plasmodium protein, unknown function)
- TAF3: PF3D7_1206500 (Tat binding protein 1(TBP-1)-interacting protein, putative)
- TBP: PF3D7_0506200 (TATA-box-binding protein)
